The ERK-Nrf2 signaling pathway of CAPE contributing to indirect cellular antioxidant capacity
Nrf2-Mediated HO-1 Induction Coupled with the ERK Signaling Pathway Contributes to Indirect Antioxidant Capacity of Caffeic Acid Phenethyl Ester in HepG2 Cells. Jin-Kyoung Kim, et al. Int J Mol Sci. 2014 Jul;15(7):12149-12165. PMC4139835, Figure 7

Automatic matches of the figure's words to Homo sapiens gene names (unchecked): SMC2, MAPK1, MAPK3, HMOX1
